Pathway figure: Inflammation, Oxidative Stress, and RAAS Hyperactivation in CRS
Paper: Genomics and Multi-Omics Perspectives on the Pathogenesis of Cardiorenal Syndrome. Song Peng Ang, et al. Genes (Basel). 2025 Nov;16(11). PMC12652397, F5
Automatic matches of the figure's words to Homo sapiens gene names (unchecked): TNF, POSTN, FN1, SERPINE1, IGFBP7, TIMP2

Caption: Inflammation, Oxidative Stress, and RAAS Hyperactivation in CRS. Inflammatory and immune pathways are strongly upregulated in CRS, with transcriptomic profiles showing cytokine release, macrophage recruitment, leukocyte trafficking, and complement cascade activation. Oxidative stress markers such as myeloperoxidase and NADPH oxidase components further damage cardiac and renal tissue. Parallel proteomic studies demonstrate marked activation of RAAS, with renal ACE levels >20-fold higher and angiotensin II massively elevated, promoting vasoconstriction, fibrosis, and inflammatory signaling through AT1 receptors. Aldosterone excess exacerbates myocardial fibrosis and renal injury. These pathways intersect, as angiotensin II can stimulate TGFβ and ROS production, linking neurohormonal, inflammatory, and fibrotic mechanisms in CRS progression. Abbreviations: CRS, cardiorenal syndrome; RAAS, renin–angiotensin–aldosterone system; SNS, sympathetic nervous system; IL-6, interleukin-6; IL-1, interleukin-1; MCP-1, monocyte chemoattractant protein-1; TNFα, tumor necrosis factor alpha; ROS, reactive oxygen species; ATP, adenosine triphosphate;FN1, fibronectin-1; POSTN, periostin; SERPINE1, serpin family E member 1; TIMP-2, tissue inhibitor of metalloproteinases-2; IGFBP7, insulin-like growth factor-binding protein 7
